Regulated operon: yuzA
Organism: Bacillus subtilis 168
Source: DBTBS 4.1

Genes
Genes Synonyms Direction Genome position Function COG ID
yuzA
+ 3224864..3225100 COG2155S

Operon evidence: Genome analysis; upstream and downstream genes are on teh opposite strand
Reference: Wang S, et al. (2006)

Promoters

Binding factor Regulation Location Absolute position Binding seq.(cis-element) Experimental evidence
SigG Promoter -38:+35 3224794..3224866 GCATGTATAGATTCTCCAATATGTCACAATCTATAACTGTTTTAATAATTCATGGAGGAGGTTGCAAAACATG Wang S, et al. (2006): AR, Race-PCR

Terminator

Terminator sequence Absolute position Position from stop codon Free energy [kcal/mol] Downstream of
GAAATCAAAAGCACCGAACATTCCTGTCCGGTGCTTTTTTCATGCTTAT
          >>>>>>>>>>    <<<<<<<<<<
3225143..3225166
43..66
-14.1
yuzA
